Candidate Homo sapiens genes, from OCR of the figure and alias matching: SIRT2, SIRT1, SIRT6, SIRT3, SIRT4, SIRT5, CHRNA3, CHRNB4, CHRNA5, SIRT7
Candidate Mus musculus genes, from OCR of the figure and alias matching: Sirt2, Sirt1, Sirt6, Sirt3, Sirt4, Sirt5, Chrna3, Chrnb4, Chrna5, Sirt7

Caption: Roles of sirtuins may be involved in nicotine/nAChR-mediated signaling pathway. Cigarette smoke form carcinogens, including polycyclic aromatic hydrocarbons and the nicotine-derived nitrosamines 4-(methylnitrosamino)-1-(3-pyrydyl)-1-butanone (NNK) and N-nitrosonornicotine (NNN). Tumor suppressor mutations caused by these carcinogens may initiate carcinogenesis. NNK and NNN also significantly contribute to tumor development via activation of nAChRs signaling. SNPs located in a region of chromosome region 15q25 that contains nAChR subunits (CHRNA5, CHRNA3, and CHRNB4) are significantly associated with lung cancer risk. Sirtuins can exert their capacity to respond to environmental changes, and their expression is often altered in cancer. However, the tumor suppressor or promoter role of sirtuins in cancer progression may depend on their tissue- and cancer-specific expression and examined conditions. Several sirtuin inhibitors can suppress lung cancer development and blockade of sirtuins may be a potential anticancer strategy. The dotted box indicated the roles of sirtuins in other cancer types.
Paper: Nicotinic-nAChR signaling mediates drug resistance in lung cancer. Wan-Li Cheng, et al. J Cancer. 2020;11(5):1125-1140. PMC6959074, F3
Pathway figure: Roles of sirtuins may be involved in nicotine/nAChR-mediated signaling pathway
